MNXR206553: reaction in the MetaNetX namespace

Reaction: urate (MNXM1105965) + monodehydro-L-ascorbate radical (MNXM1106976) = urate radical (MNXM1581319) + L-ascorbate (MNXM727871)
Not balanced or not checked.
Compounds:
- urate (MNXM1105965; chebi:17775), C5H4N4O3, charge 0, SMILES O=C1NC(=O)C2=C(N1)NC(=O)N2
- monodehydro-L-ascorbate radical (MNXM1106976; chebi:59513), C6H6O6, charge -1, SMILES [O]C1=C([O-])C(=O)O[C@@H]1[C@@H](O)CO
- urate radical (MNXM1581319; vmhM:CE6252)
- L-ascorbate (MNXM727871; chebi:38290), C6H7O6, charge -1, SMILES O=C1O[C@H]([C@@H](O)CO)C([O-])=C1O

The same reaction in each source database:
- VMH RE2605C: L-ascorbate + urate radical => Urate + monodehydroascorbate(1-)
